Pathway figure: Small-molecule inhibitors of Wnt signaling pathway: towards novel anticancer therapeutics
Paper: Small-molecule inhibitors of Wnt signaling pathway: towards novel anticancer therapeutics. Shilong Zheng, et al. Future Med Chem. 2015 Dec;7(18):2485-2505. PMC5810846, F7

Caption: Figure 7. . Structures of tankyrases inhibitors occupying the adjacent adenosine binding pocket. .
